Organism: Homo sapiens
Assembly: Heterotetramer

Components:
1. RBX1 (E3 ubiquitin-protein ligase RBX1, UniProt P62877), 1 copy
2. SKP1 (S-phase kinase-associated protein 1, UniProt P63208), 1 copy
3. CUL1 (Cullin-1, UniProt Q13616), 1 copy
4. FBXO25 (F-box only protein 25, UniProt Q8TCJ0), 1 copy

EC: 2.3.2.32
PDB structures: 1LDJ
Evidence: biological system reconstruction evidence based on inference from background scientific knowledge used in manual assertion (ECO:0005547)
References: PMID 34513836, PMID 34445249, PMID 15520277

Complex: SCF E3 ubiquitin ligase complex, FBXO25 variant
Complex Portal accession: CPX-7965
Also called: SCF-FBXO25 complex; CRL1-FBXO25 complex; SCF-FBX25 complex

E3 ubiquitin ligase which catalyzes the transfer of ubiquitin from an E2 enzyme to a substrate bound to a substrate receptor by promoting the formation of an isopeptide bond between the Ub carboxy-terminus and specific lysine side chains on the substrate. SCF-FBXO25 target proteins include the histone H2A monoubiquitinating the protein at lysine 120 (H2BK120), promoting trimethylation of histone 3 trimethylated at lysine 4 (H3K4).

Properties: The cullin protein (CUL1) acts as an assembly factor that provides a scaffold for assembly of a RING box-domain protein (RBX1), the adaptor protein (SKP1) and a substrate receptor. CUL1 consists of an N-terminal helical region that adopts a long stalk-like structure and binds the SKP1-F box protein, and a C-terminal globular domain that binds RBX1. CUL1 binds the SKP1-F box protein complex through the N-terminal portion of its first cullin repeat interacting with both SKP1 and the F-box motif

Gene Ontology: SCF ubiquitin ligase complex (GO:0019005); SCF-dependent proteasomal ubiquitin-dependent protein catabolic process (GO:0031146); ubiquitin binding (GO:0043130); ubiquitin protein ligase activity (GO:0061630)